A KEGG organism pathway
Organism: Homo sapiens (human) (Eukaryotes > Animals > Mammals > Primates)

## Interactions and regulation
- CDKN2A inhibits MDM2.
- MDM2 inhibits TP53.
- TP53 induces expression of FAS, BAX, BAK1, PMAIP1 and BBC3 (this link is lost in the disease state).
- FASLG activates FAS.
- FAS activates FADD.
- FADD activates CASP8.
- CASP8 activates CASP3 and BID.
- CASP8 activates ATM and TP53 by phosphorylation.
- ATM activates TP53 by phosphorylation.
- ERBB2 activates PIK3CA group (PIK3CA, PIK3CB, PIK3CD, PIK3R1, PIK3R2, PIK3R3).
- ERBB2 indirectly activates MAPK1/MAPK3.
- PIK3CA group activates PDPK1.
- PDPK1 activates AKT3/AKT1/AKT2.
- AKT3/AKT1/AKT2 activates CDKN1A by phosphorylation.
- AKT3/AKT1/AKT2 inhibits BAD and CASP9 by phosphorylation.
- AKT3/AKT1/AKT2 indirectly activates BIRC2 group (BIRC2, BIRC3, XIAP, BIRC5).
- BIRC2 group inhibits CASP3 and CASP9.
- CASP9 activates CASP3.
- CDKN1A inhibits CASP3 and MAP3K5.
- BAD inhibits BCL2L1 and BCL2.
- BCL2 inhibits BAX and BAK1.
- BCL2L1 inhibits BAX and BAK1.
- MAPK1/MAPK3 inhibits BAD by phosphorylation.
- CYCS binds APAF1.
- The complex of APAF1 + CYCS activates CASP9.
- PMAIP1 inhibits BCL2L1 and BCL2.
- BBC3 inhibits BCL2L1 and BCL2.

## Genes
- AKT3 (10000): AKT serine/threonine kinase 3 [K04456; EC 2.7.11.1]
- CDKN1A (1026): cyclin dependent kinase inhibitor 1A [K06625]
- CDKN2A (1029): cyclin dependent kinase inhibitor 2A [K06621]
- P3R3URF-PIK3R3 (110117499): P3R3URF-PIK3R3 readthrough [K02649]
- GSTO2 (119391): glutathione S-transferase omega 2 [K00799; EC 2.5.1.18]
- ABCC2 (1244): ATP binding cassette subfamily C member 2 [K05666]
- SLC31A1 (1317): solute carrier family 31 member 1 [K14686]
- ERBB2 (2064): erb-b2 receptor tyrosine kinase 2 [K05083; EC 2.7.10.1]
- ERCC1 (2067): ERCC excision repair 1, endonuclease non-catalytic subunit [K10849]
- AKT1 (207): AKT serine/threonine kinase 1 [K04456; EC 2.7.11.1]
- AKT2 (208): AKT serine/threonine kinase 2 [K04456; EC 2.7.11.1]
- GSTA5 (221357): glutathione S-transferase alpha 5 [K00799; EC 2.5.1.18]
- GSTT4 (25774): glutathione S-transferase theta 4 [K00799; EC 2.5.1.18]
- BBC3 (27113): BCL2 binding component 3 [K10132]
- GSTA1 (2938): glutathione S-transferase alpha 1 [K00799; EC 2.5.1.18]
- GSTA2 (2939): glutathione S-transferase alpha 2 [K00799; EC 2.5.1.18]
- GSTA3 (2940): glutathione S-transferase alpha 3 [K00799; EC 2.5.1.18]
- GSTA4 (2941): glutathione S-transferase alpha 4 [K00799; EC 2.5.1.18]
- GSTM1 (2944): glutathione S-transferase mu 1 [K00799; EC 2.5.1.18]
- GSTM2 (2946): glutathione S-transferase mu 2 [K00799; EC 2.5.1.18]
- GSTM3 (2947): glutathione S-transferase mu 3 [K00799; EC 2.5.1.18]
- GSTM4 (2948): glutathione S-transferase mu 4 [K00799; EC 2.5.1.18]
- GSTM5 (2949): glutathione S-transferase mu 5 [K00799; EC 2.5.1.18]
- GSTP1 (2950): glutathione S-transferase pi 1 [K00799, K23790; EC 2.5.1.18, 2.5.1.18]
- GSTT1 (2952): glutathione S-transferase theta 1 [K00799; EC 2.5.1.18]
- GSTT2 (2953): glutathione S-transferase theta 2 (gene/pseudogene) [K00799; EC 2.5.1.18]
- MSH6 (2956): mutS homolog 6 [K08737]
- APAF1 (317): apoptotic peptidase activating factor 1 [K02084]
- BIRC2 (329): baculoviral IAP repeat containing 2 [K16060]
- BIRC3 (330): baculoviral IAP repeat containing 3 [K16060]
- XIAP (331): X-linked inhibitor of apoptosis [K04725; EC 2.3.2.27]
- BIRC5 (332): baculoviral IAP repeat containing 5 [K08731]
- FAS (355): Fas cell surface death receptor [K04390]
- FASLG (356): Fas ligand [K04389]
- MDM2 (4193): MDM2 proto-oncogene [K06643; EC 2.3.2.27]
- MAP3K5 (4217): mitogen-activated protein kinase kinase kinase 5 [K04426; EC 2.7.11.25]
- MGST1 (4257): microsomal glutathione S-transferase 1 [K00799; EC 2.5.1.18]
- MGST2 (4258): microsomal glutathione S-transferase 2 [K00799; EC 2.5.1.18]
- MGST3 (4259): microsomal glutathione S-transferase 3 [K00799; EC 2.5.1.18]
- MLH1 (4292): mutL homolog 1 [K08734]
- MSH2 (4436): mutS homolog 2 [K08735]
- MSH3 (4437): mutS homolog 3 [K08736]
- ATM (472): ATM serine/threonine kinase [K04728; EC 2.7.11.1]
- PDPK1 (5170): 3-phosphoinositide dependent protein kinase 1 [K06276; EC 2.7.11.1]
- PIK3CA (5290): phosphatidylinositol-4,5-bisphosphate 3-kinase catalytic subunit alpha [K00922; EC 2.7.1.153]
- PIK3CB (5291): phosphatidylinositol-4,5-bisphosphate 3-kinase catalytic subunit beta [K00922; EC 2.7.1.153]
- PIK3CD (5293): phosphatidylinositol-4,5-bisphosphate 3-kinase catalytic subunit delta [K00922; EC 2.7.1.153]
- PIK3R1 (5295): phosphoinositide-3-kinase regulatory subunit 1 [K02649]
- PIK3R2 (5296): phosphoinositide-3-kinase regulatory subunit 2 [K02649]
- PMAIP1 (5366): phorbol-12-myristate-13-acetate-induced protein 1 [K10131]
- ATP7A (538): ATPase copper transporting alpha [K17686; EC 7.2.2.8]
- ATP7B (540): ATPase copper transporting beta [K17686; EC 7.2.2.8]
- CYCS (54205): cytochrome c, somatic [K08738]
- POLH (5429): DNA polymerase eta [K03509; EC 2.7.7.7]
- MAPK1 (5594): mitogen-activated protein kinase 1 [K04371; EC 2.7.11.24]
- MAPK3 (5595): mitogen-activated protein kinase 3 [K04371; EC 2.7.11.24]
- BAD (572): BCL2 associated agonist of cell death [K02158]
- BAK1 (578): BCL2 antagonist/killer 1 [K14021]
- BAX (581): BCL2 associated X, apoptosis regulator [K02159]
- BCL2 (596): BCL2 apoptosis regulator [K02161]
- BCL2L1 (598): BCL2 like 1 [K04570]
- REV3L (5980): REV3 like, DNA directed polymerase zeta catalytic subunit [K02350; EC 2.7.7.7]
- BID (637): BH3 interacting domain death agonist [K04726]
- GSTT2B (653689): glutathione S-transferase theta 2B [K00799; EC 2.5.1.18]
- BRCA1 (672): BRCA1 DNA repair associated [K10605; EC 2.3.2.27]
- TOP2A (7153): DNA topoisomerase II alpha [K03164; EC 5.6.2.2]
- TOP2B (7155): DNA topoisomerase II beta [K03164; EC 5.6.2.2]
- TP53 (7157): tumor protein p53 [K04451]
- XPA (7507): XPA, DNA damage recognition and repair factor [K10847]
- CASP3 (836): caspase 3 [K02187; EC 3.4.22.56]
- CASP8 (841): caspase 8 [K04398; EC 3.4.22.61]
- CASP9 (842): caspase 9 [K04399; EC 3.4.22.62]
- PIK3R3 (8503): phosphoinositide-3-kinase regulatory subunit 3 [K02649]
- FADD (8772): Fas associated via death domain [K02373]
- GSTO1 (9446): glutathione S-transferase omega 1 [K00799; EC 2.5.1.18]

This pathway is Platinum drug resistance - Homo sapiens (human).
KEGG pathway hsa01524
Class: Human Diseases > Drug resistance: antineoplastic

Platinum-based drugs cisplatin, carboplatin and oxaliplatin are widely used in the therapy of solid malignancies, including testicular, ovarian, head and neck, colorectal, bladder and lung cancers. The mechanism of action of Platinum-based drugs involves covalent binding to purine DNA bases, which primarily leads to cellular apoptosis. Their clinical success is, however, limited due to severe side effects and intrinsic or acquired resistance to the treatment. Platinum resistance could arise from decreased drug influx, increased drug efflux, intracellular detoxification by glutathione, etc., decreased binding (e.g., due to high intracellular pH), increased DNA repair, decreased mismatch repair, defective apoptosis, and altered oncogene expression.

## Related pathways
- Nucleotide excision repair; Mismatch repair; ErbB signaling pathway; Cell cycle; p53 signaling pathway; Apoptosis

## References
- Siddik ZH. Cisplatin: mode of cytotoxic action and molecular basis of resistance. Oncogene 22:7265-79 (2003) doi:10.1038/sj.onc.1206933
- Martinez-Balibrea E et al. Tumor-Related Molecular Mechanisms of Oxaliplatin Resistance. Mol Cancer Ther 14:1767-76 (2015) doi:10.1158/1535-7163.MCT-14-0636
- Kelland L. The resurgence of platinum-based cancer chemotherapy. Nat Rev Cancer 7:573-84 (2007) doi:10.1038/nrc2167
- Dilruba S and Kalayda GV. Platinum-based drugs: past, present and future. Cancer Chemother Pharmacol 77:1103-24 (2016) doi:10.1007/s00280-016-2976-z
- Lu HP and Chao CC. Cancer cells acquire resistance to anticancer drugs: an update. Biomed J 35:464-72 (2012) doi:10.4103/2319-4170.104411
- Koster R et al. Unravelling mechanisms of cisplatin sensitivity and resistance in testicular cancer. Expert Rev Mol Med 15:e12 (2013) doi:10.1017/erm.2013.13
- Galluzzi L et al. Molecular mechanisms of cisplatin resistance. Oncogene 31:1869-83 (2012) doi:10.1038/onc.2011.384
- Stewart DJ. Mechanisms of resistance to cisplatin and carboplatin. Crit Rev Oncol Hematol 63:12-31 (2007) doi:10.1016/j.critrevonc.2007.02.001
- Koberle B et al. Cisplatin resistance: preclinical findings and clinical implications. Biochim Biophys Acta 1806:172-82 (2010) doi:10.1016/j.bbcan.2010.07.004
- Jacobsen C and Honecker F. Cisplatin resistance in germ cell tumours: models and mechanisms. Andrology 3:111-21 (2015) doi:10.1111/andr.299
- Fraser M et al. Chemoresistance in human ovarian cancer: the role of apoptotic regulators. Reprod Biol Endocrinol 1:66 (2003) doi:10.1186/1477-7827-1-66
- Sousa GF et al. Carboplatin: molecular mechanisms of action associated with chemoresistance. Braz J Pharm Sci 50:693-701 (2014) doi:10.1590/S1984-82502014000400004
- Galluzzi L et al. Systems biology of cisplatin resistance: past, present and future. Cell Death Dis 5:e1257 (2014) doi:10.1038/cddis.2013.428
- Dasari S and Tchounwou PB. Cisplatin in cancer therapy: molecular mechanisms of action. Eur J Pharmacol 740:364-78 (2014) doi:10.1016/j.ejphar.2014.07.025
- Basu A and Krishnamurthy S. Cellular responses to Cisplatin-induced DNA damage. J Nucleic Acids 2010:201367 (2010) doi:10.4061/2010/201367
- Chaudhry P and Asselin E. Resistance to chemotherapy and hormone therapy in endometrial cancer. Endocr Relat Cancer 16:363-80 (2009) doi:10.1677/ERC-08-0266
- Li X et al. beta-elemene sensitizes hepatocellular carcinoma cells to oxaliplatin by preventing oxaliplatin-induced degradation of copper transporter 1. Sci Rep 6:21010 (2016) doi:10.1038/srep21010
- Safaei R and Howell SB. Copper transporters regulate the cellular pharmacology and sensitivity to Pt drugs. Crit Rev Oncol Hematol 53:13-23 (2005) doi:10.1016/j.critrevonc.2004.09.007
